Organism: Kluyveromyces lactis (strain ATCC 8585 / CBS 2359 / DSM 70799 / NBRC 1267 / NRRL Y-1140 / WM37) (Yeast) (Candida sphaerica)

Sub-pathway: chorismate from D-erythrose 4-phosphate and phosphoenolpyruvate
Step 2 of 7: Pentafunctional AROM polypeptide, gene ARO1 (KLLA0F19712g), UniProt Q6CJC4, EC 4.2.3.4, 2.5.1.19, 2.7.1.71, 4.2.1.10, 1.1.1.25
  7-phospho-2-dehydro-3-deoxy-D-arabino-heptonate = 3-dehydroquinate + phosphate [RHEA:21968]
  3-dehydroquinate = 3-dehydroshikimate + H2O [RHEA:21096]
  shikimate + NADP(+) = 3-dehydroshikimate + NADPH + H(+) [RHEA:17737]
  shikimate + ATP = 3-phosphoshikimate + ADP + H(+) [RHEA:13121]
  3-phosphoshikimate + phosphoenolpyruvate = 5-O-(1-carboxyvinyl)-3-phosphoshikimate + phosphate [RHEA:21256]
  Cofactors: Zn(2+)
  Location: Cytoplasm
  Function: The AROM polypeptide catalyzes 5 consecutive enzymatic reactions in prechorismate polyaromatic amino acid biosynthesis.
  Evidence for the pathway: by sequence model
Step 3 of 7: Pentafunctional AROM polypeptide, gene ARO1 (KLLA0F19712g), UniProt Q6CJC4, EC 4.2.3.4, 2.5.1.19, 2.7.1.71, 4.2.1.10, 1.1.1.25
  7-phospho-2-dehydro-3-deoxy-D-arabino-heptonate = 3-dehydroquinate + phosphate [RHEA:21968]
  3-dehydroquinate = 3-dehydroshikimate + H2O [RHEA:21096]
  shikimate + NADP(+) = 3-dehydroshikimate + NADPH + H(+) [RHEA:17737]
  shikimate + ATP = 3-phosphoshikimate + ADP + H(+) [RHEA:13121]
  3-phosphoshikimate + phosphoenolpyruvate = 5-O-(1-carboxyvinyl)-3-phosphoshikimate + phosphate [RHEA:21256]
  Cofactors: Zn(2+)
  Location: Cytoplasm
  Evidence for the pathway: by sequence model
Step 4 of 7: Pentafunctional AROM polypeptide, gene ARO1 (KLLA0F19712g), UniProt Q6CJC4, EC 4.2.3.4, 2.5.1.19, 2.7.1.71, 4.2.1.10, 1.1.1.25
  7-phospho-2-dehydro-3-deoxy-D-arabino-heptonate = 3-dehydroquinate + phosphate [RHEA:21968]
  3-dehydroquinate = 3-dehydroshikimate + H2O [RHEA:21096]
  shikimate + NADP(+) = 3-dehydroshikimate + NADPH + H(+) [RHEA:17737]
  shikimate + ATP = 3-phosphoshikimate + ADP + H(+) [RHEA:13121]
  3-phosphoshikimate + phosphoenolpyruvate = 5-O-(1-carboxyvinyl)-3-phosphoshikimate + phosphate [RHEA:21256]
  Cofactors: Zn(2+)
  Location: Cytoplasm
  Evidence for the pathway: by sequence model
Step 5 of 7: Pentafunctional AROM polypeptide, gene ARO1 (KLLA0F19712g), UniProt Q6CJC4, EC 4.2.3.4, 2.5.1.19, 2.7.1.71, 4.2.1.10, 1.1.1.25
  7-phospho-2-dehydro-3-deoxy-D-arabino-heptonate = 3-dehydroquinate + phosphate [RHEA:21968]
  3-dehydroquinate = 3-dehydroshikimate + H2O [RHEA:21096]
  shikimate + NADP(+) = 3-dehydroshikimate + NADPH + H(+) [RHEA:17737]
  shikimate + ATP = 3-phosphoshikimate + ADP + H(+) [RHEA:13121]
  3-phosphoshikimate + phosphoenolpyruvate = 5-O-(1-carboxyvinyl)-3-phosphoshikimate + phosphate [RHEA:21256]
  Cofactors: Zn(2+)
  Location: Cytoplasm
  Evidence for the pathway: by sequence model
Step 6 of 7: Pentafunctional AROM polypeptide, gene ARO1 (KLLA0F19712g), UniProt Q6CJC4, EC 4.2.3.4, 2.5.1.19, 2.7.1.71, 4.2.1.10, 1.1.1.25
  7-phospho-2-dehydro-3-deoxy-D-arabino-heptonate = 3-dehydroquinate + phosphate [RHEA:21968]
  3-dehydroquinate = 3-dehydroshikimate + H2O [RHEA:21096]
  shikimate + NADP(+) = 3-dehydroshikimate + NADPH + H(+) [RHEA:17737]
  shikimate + ATP = 3-phosphoshikimate + ADP + H(+) [RHEA:13121]
  3-phosphoshikimate + phosphoenolpyruvate = 5-O-(1-carboxyvinyl)-3-phosphoshikimate + phosphate [RHEA:21256]
  Cofactors: Zn(2+)
  Location: Cytoplasm
  Evidence for the pathway: by sequence model

Pathway: chorismate biosynthesis (metabolic intermediate biosynthesis) in Kluyveromyces lactis (strain ATCC 8585 / CBS 2359 / DSM 70799 / NBRC 1267 / NRRL Y-1140 / WM37) (Yeast) (Candida sphaerica).
